Regulon: NagC regulon
Organism: Moritella sp. PE36
Source: RegPrecise 3
Regulator type: Transcription factor
Regulation mode: repressor
Size: 8 genes in 4 operons
Method: comparative genomics reconstruction; positions are relative to the first gene's start codon
Biological process: N-acetylglucosamine utilization
Effector: N-acetylglucosamine-6-phosphate
Regulator family: ROK
Regulator locus tag: PE36_19410
Regulog: NagC - Psychromonadaceae/Aeromonadales

Regulated operons:
- chi. Site: TTATTTTACTCTGTAAAATAA at -172 (score 6.3). Genes: chi (PE36_05108): Chitodextrinase precursor.
- nagE. Sites: TTTTTTTTAATTGTAAATTAA at -179 (score 6); TTACTTTACATTACGAAATAA at -53 (score 5). Genes: nagE (PE36_19395): PTS system, N-acetylglucosamine-specific IIA component (EC 2.7.1.69) / PTS system, N-acetylglucosamine-specific IIB component (EC 2.7.1.69) / PTS system, N-acetylglucosamine-specific IIC component (EC 2.7.1.69).
- ptsH-ptsI-crr. Site: TTATTTTACTCTGTAAAATTA at -87 (score 6). Genes: ptsH (PE36_18600): Phosphocarrier protein of PTS system; ptsI (PE36_18605): Phosphoenolpyruvate-protein phosphotransferase of PTS system (EC 2.7.3.9); crr (PE36_18610): PTS system, glucose-specific IIA component (EC 2.7.1.69).
- nagB-nagA-nagC. Site: TTAATTTACAATTAAAAAAAA at -58 (score 6). Genes: nagB (PE36_19400): Glucosamine-6-phosphate deaminase (EC 3.5.99.6); nagA (PE36_19405): N-acetylglucosamine-6-phosphate deacetylase (EC 3.5.1.25); nagC (PE36_19410): N-acetylglucosamine-6P-responsive transcriptional repressor NagC, ROK family.
